Organism: Mus musculus

Ligands in cell-cell communication lists:
1. C3 (Complement C3): listed by Ding 2016

Receptor: Cyp11b1